Organism: Geobacillus stearothermophilus (Bacillus stearothermophilus)

Member: Intracellular exo-alpha-(1->5)-L-arabinofuranosidase, gene abfA, UniProt Q9XBQ3, EC 3.2.1.55
  Hydrolysis of terminal non-reducing alpha-L-arabinofuranoside residues in alpha-L-arabinosides. PMID:12221104, PMID:14517232
  Regulation: Strongly inhibited by Hg(2+).
  Location: Cytoplasm
  Function: Involved in the degradation of arabinan and is a key enzyme in the complete degradation of the plant cell wall. Catalyzes the cleavage of terminal alpha-(1->5)-arabinofuranosyl bonds in different hemicellulosic homopolysaccharides (branched and debranched arabinans). It acts preferentially on aryl-alpha-L-arabinofuranosides, and is much less effective on aryl-beta-D-xylopyranosides.
Member: Intracellular endo-alpha-(1->5)-L-arabinanase, gene abnB, UniProt B3EYM8, EC 3.2.1.99
  Endohydrolysis of (1->5)-alpha-arabinofuranosidic linkages in (1->5)-arabinans. PMID:19505290
  Cofactors: Ca(2+)
  Location: Cytoplasm
  Function: Involved in the degradation of arabinan and is a key enzyme in the complete degradation of the plant cell wall. Catalyzes the internal cleavage of alpha-(1->5)-L-arabinofuranosyl residues of debranched arabinan, linear arabinan and short arabino-oligosaccharides (degree of polymerization from 2 to 8). It exhibits marginal activity toward sugar beet arabinan.

Pathway: L-arabinan degradation (glycan metabolism) in Geobacillus stearothermophilus (Bacillus stearothermophilus).
